EC 3.4.24.B38: ammodytagin (BRENDA)
Reaction: The enzyme hydrolyzes bovine insulin B-chain at positions Gln4-/-His5, His10-/-Leu11 and Tyr16-/-Leu17. The enzyme possesses potent azocaseinolytic activity.
Class: Hydrolases > Acting on peptide bonds (peptidases) > Metalloendopeptidases

Kurtovic, T.; Brgles, M.; Leonardi, A.; Balija, M.L.; Krizaj, I.; Allmaier, G.; Marchetti-Deschmann, M.; Halassy, B Ammodytagin, a heterodimeric metalloproteinase from Vipera ammodytes ammodytes venom with strong hemorrhagic activity (2011), Toxicon, 58, 570-582.
Organisms: Vipera ammodytes ammodytes
Protein: P0DJE2
Substrates and products: azocasein + H2O -> ?; bovine factor X + H2O -> ? (cleavage occurs at position Gln49-/-Cys50 in the light chain and at position Asp173-/-Leu174 in the heavy chain); bovine oxidized insulin B-chain + H2O -> ? (the enzyme hydrolyzes at positions Gln4His5, His10Leu11 and Tyr16Leu17. No other peptide bond hydrolysis is detected after 30 min of incubation); bovine prothrombin + H2O -> ?; Fibronectin + H2O -> ?; human fibrinogen alpha-chain + H2O -> ? (hydrolysis at multiple positions, including Ser220-/-Gln221, Lys413-/-Leu414, Glu422-/-Leu423 and Glu520-/-Phe521. Hydrolysis at lower rate (after 6 h) is detected at sites Asn109-/-Arg110, Arg23-/-Met240 and Arg491-/-His492); human fibrinogen beta-chain + H2O -> ? (the fibrinogen beta-chain is cleaved much slower than the alpha-chain); the enzyme acts as a strong hemorrhagin in both rats and mice. Laminin is not cleaved even after 24 h treatment with ammodytagin. No cleavage of the human fibrinogen gamma-chain; Nidogen + H2O -> ? (in Matrigel Growth Factor Reduced, nidogen is cleaved at positions Val422-/-Phe423 and Tyr352-/-Asn353)
Metals and ions: Ca2+ (5 mM, slightly enhances activity for 19.2%); Mg2+ (5 mM, slightly enhances activity for 16.9%); Zn2+ (Zn2+-dependent enzyme)
Inhibitors (-): dithiothreitol (1 mM, reduces activity to 2.8%); EDTA (5 mM, inhibits azocaseinolytic activity); L-cysteine (5 mM, reduces activity to 52%); antiserum raised against ammodytagin is able to completely neutralise the hemorrhagic activity of the whole venom; Zn2+ (5 mM, inhibits azocaseinolytic activity)
Source tissue: venom
Post-translational modification: glycoprotein (total carbohydrate content is approximately 7.1%)
Subunits: heterodimer (1 * 50000 + 1 * 60000, SDS-PAGE under reducing conditions)
Molecular weight: 50000 Da (1 * 50000 + 1 * 60000, SDS-PAGE under reducing conditions); 60000 Da (1 * 50000 + 1 * 60000, SDS-PAGE under reducing conditions); 108000 Da (MALDI mass spectrometry)